Suppression, Inflammatory cytokines leads to Decreased, Lymphocytes
Key event relationship 388, AOP-Wiki
Upstream event: Suppression, Inflammatory cytokines
Downstream event: Decreased, Lymphocytes

Part of:
- Glucocorticoid Receptor Activation Leading to Increased Disease Susceptibility (AOP 14)